Organism: Homo sapiens

Regulation collected from pathway and interaction resources:
hsa-miR-423-5p targets the mRNA of [this gene product] [miRTarBase; PMID 37047559]

Intercellular roles and location: cell surface, intracellular, ion channel, plasma membrane transmembrane, transmembrane, transporter

Target: CACNA2D2
Identifier: Q9NY47
Protein name: Voltage-dependent calcium channel subunit alpha-2/delta-2